Organism: Homo sapiens
Source: CORUM
Cell line: HEK293T cell
Purification: coimmunoprecipitation
Reference: PMID 25355947

Subunits (3):
- VPS35L (VPS35 endosomal protein sorting factor like): VPS35 endosomal protein-sorting factor-like
- CCDC93 (CCC complex scaffolding subunit CCDC93): Coiled-coil domain-containing protein 93
- CCDC22 (CCC complex scaffolding subunit CCDC22): Coiled-coil domain-containing protein 22

Complex: CCDC22-CCDC93-C16orf62 complex
Coimmunoprecipitation of endogenous CCDC22, CCDC93, and C16orf62 in HEK293T cell lysates confirm their interactions. The carboxyl-terminal ends of CCDC22 and CCDC93 are responsible for CCC complex recruitment to endosomes.
Functions: endosome; copper ion homeostasis
Disease: Depletion of CCC complex components leads to lack of copper-dependent movement of the copper transporter ATP7A from endosomes, resulting in intracellular copper accumulation and modest alterations in copper homeostasis in humans with CCDC22 mutations.
